neural crest cell development enabled by alx3 Drer
Organism: Danio rerio
Type: Gene Ontology causal activity model
Gene products: alx3

Activities:
1. activity of alx3 [mutant phenotype: PMID 33741714]
   is causally upstream of or within embryonic neurocranium morphogenesis [mutant phenotype: PMID 33741714]

2. activity of alx3 [mutant phenotype: PMID 33741714]
   is causally upstream of or within neural crest cell differentiation [mutant phenotype: PMID 33741714]
Other statements:
- alx3
- molecular_function
- neural crest cell differentiation